Organism: Drosophila melanogaster

Ligands in cell-cell communication lists:
Sema1a (Semaphorin-1A): listed by FlyPhoneDB, FlyPhoneDB2; other; high rank; annotation
Wnt2 (Protein Wnt-2): listed by FlyPhoneDB, FlyPhoneDB2; other; high rank; annotation
Wnt4 (Protein Wnt-4): listed by FlyPhoneDB, FlyPhoneDB2; other; high rank; annotation
BthD (Selenoprotein BthD): listed by FlyPhoneDB2; other; low rank; prediction
CG16995: listed by FlyPhoneDB2; other; low rank; prediction
Ccn: listed by FlyPhoneDB2; other; moderate rank; prediction
wntD (Wnt inhibitor of Dorsal protein): listed by FlyPhoneDB2; other; moderate rank; prediction

Receptor: otk
Protein name: Tyrosine-protein kinase-like otk